CTR1 (SGD:S000006328)
GO-CAM causal activity model. Organism: Saccharomyces cerevisiae S288C.

Annotated activities:
- CTR1 has copper ion transmembrane transporter activity [mutant phenotype: PMID 7929270]
- CTR1 acts in copper ion import [mutant phenotype: PMID 7929270]
Other statements:
- CTR1 (located in cytoplasm) [high throughput direct assay: PMID 22842922]
- CTR1 (located in nucleus) [high throughput direct assay: PMID 22842922]
- CTR1 (located in plasma membrane) [high throughput direct assay: PMID 22842922]